MNXR204713: reaction in the MetaNetX namespace

Reaction: (9Z)-hexadecenoate (MNXM1107900) + acyl carrier protein (MNXM1563620) = cis-hexadec-9-enoyl-[acyl-carrier protein] (n-C16:1) (MNXM1564011) + H2O (WATER)
Not balanced or not checked.

The same reaction in each source database:
- VMH FA161ACPH: Water + cis-hexadec-9-enoyl-[acyl-carrier protein] (n-C16:1) => h + acyl carrier protein + Hexadecenoate (n-C16:1)
